Automatic matches of the figure's words to Homo sapiens gene names (unchecked): C6

Caption: Preliminary SAR of target compounds.
Paper: Design, Synthesis, and Biological Evaluation of a Novel VEGFR-2 Inhibitor Based on a 1,2,5-Oxadiazole-2-Oxide Scaffold with MAPK Signaling Pathway Inhibition. Mater H. Mahnashi, et al. Pharmaceuticals (Basel). 2022 Feb;15(2):246. PMC8880564, F5
Pathway figure: Design, Synthesis, and Biological Evaluation of a Novel VEGFR-2 Inhibitor Based on a 1,2,5-Oxadiazole-2-Oxide Scaffold with MAPK Signaling Pathway Inhibition
